Escherichia coli K-12 MG1655: enzymatic reactions outside pathways, no EC number

Source: EcoCyc

Reactions:
- a 5'-deoxyribose-5-phosphate-[DNA] => a 5'-phospho terminated DNA + 4-hydroxy-2-pentenal-5-phosphate + H+ (RXN-21279)
   enzyme: DNA-5'-terminal deoxyribophosphodiesterase, encoded by mutM (b3635); evidence: experimental, PMID 1378443
- an mRNA + H2O => an RNase product with a 3' phosphate + an RNase product with a 5' OH (RXN0-4701)
   enzyme: ribosome-dependent mRNA interferase, encoded by yoeB (b4539); activated by ribosome; evidence: experimental, PMID 16109374, 23945936
- a murein lipoprotein [membrane] + a peptidoglycan internal segment with (L-alanyl-γ-D-glutamyl-meso-2,6-diaminopimeloyl-D-alanine) tetrapeptide [in] => peptidoglycan tripeptide-Lpp crosslink [in] + D-alanine [in] (RXN0-5401; location: outer membrane (sensu Gram-negative Bacteria))
   enzyme: L,D-transpeptidase, encoded by ldtC (b1113), ldtA (b1990), ldtB (b0819); evidence: experimental, PMID 17369299
- an S-sulfanyl-[L-cysteine desulfurase] + a [disordered-form [Fe-S] cluster scaffold protein] <=> an S-sulfanyl-[cysteine desulfurase]-[disordered-form scaffold protein] complex (RXN-14381)
   enzyme: scaffold protein for iron-sulfur cluster assembly, encoded by iscU (b2529); evidence: experimental, PMID 11972033
- S-adenosyl-L-methionine + a non-methylated ribosomal protein L11 => a methylated ribosomal protein L11 + S-adenosyl-L-homocysteine (RXN0-5419)
   enzyme: ribosomal protein L11 methyltransferase, encoded by prmA (b3259); Km S-adenosyl-L-methionine 3.2 µM; evidence: experimental, PMID 241395, 8226664, 331082
- a [protein]-S-hydroxy-L-cysteine <=> a [protein]-L-cysteine (RXN-20019; location: periplasm)
   enzyme: protein sulfenic acid reductase, encoded by dsbG (b0604); evidence: experimental, PMID 19965429
- a uridylylated PII protein + H2O => a PII protein + UMP (RXN-16381)
   enzyme: [protein-PII-UMP] deuridylylation, encoded by glnD (b0167); activated by L-glutamine
- uridylyl-[protein PII-1] + H2O => nitrogen regulatory protein PII-1 + UMP (URIDYLREM-RXN)
   enzyme: [protein-PII-1-UMP] deuridylylation, encoded by glnD (b0167); cofactors: Mg2+, Mn2+; activated by L-glutamine; Km uridylyl-[protein PII-1] 0.82 µM; kcat uridylyl-[protein PII-1] 10.0833 /s; evidence: experimental, PMID 6130097, 26660, 9737855
- N6-L-threonylcarbamoyladenine synthase, TsaD subunit => TsaD degradation products (RXN0-5522)
   enzyme: metallopeptidase, encoded by tsaB (b1807); cofactors: Zn2+; evidence: experimental, PMID 19376873
- an inactive Der GTPase => a Der GTPase (RXN-21992)
   enzyme: Der GTPase-activating protein, encoded by yihI (b3866); evidence: experimental, PMID 20434458
- a signal peptide + H2O => n peptide (RXN-18678)
   enzyme: signal peptide peptidase, encoded by rseP (b0176); evidence: experimental, PMID 21810987
- a [protein disulfide isomerase] carrying a disulfide bond + a [DsbD protein] with reduced L-cysteine residues => a [protein disulfide isomerase] with reduced L-cysteine residues + a [DsbD protein] carrying a disulfide bond (EC 1.8.4.16; RXN-19949; location: periplasm)
   enzyme: thiol-disulfide exchange, encoded by dsbD (b4136); evidence: experimental, PMID 12004064
- 2,3-dihydroxybenzoyl-EntB + H2O => holo-EntB dimer + 2,3-dihydroxybenzoate (RXN0-7105)
   enzyme: proofreading thioesterase, encoded by entH (b0597); evidence: experimental, PMID 19119850, 19193103. Note: Both the ring hydroxyl positional isomer 2,4-DHB-EntB and the pathway intermediate 2,3-DHB-EntB are substrates of the enzyme [PMID 19119850].
- glycine cleavage system lipoyl carrier + a lipoyl-[acp] => a [glycine-cleavage complex H protein] N6-lipoyl-L-lysine + a holo-[acyl-carrier protein] + H+ (RXN0-1138)
   enzyme: lipoyl-protein ligase, encoded by lipB (b0630); evidence: experimental
- DnaA-ATP + H2O => DnaA-ADP + phosphate (RXN0-7444)
   enzyme: DnaA-ATP phosphohydrolase, encoded by dnaN (b3701) + hda (b2496); evidence: experimental, PMID 11483528
- pyridoxamine 5'-phosphate + a deaminated amine donor <=> pyridoxal 5'-phosphate + an aminated amine donor (RXN0-7074)
   enzyme: pyridoxamine-phosphate transaminase, gene not recorded (protein PYRDAMPTRANS-MONOMER); activated by Mg2+; Km pyridoxal 5'-phosphate 610 µM, pyridoxamine 5'-phosphate 410 µM; evidence: experimental, PMID 13459890
- an E. coli osmoregulated periplasmic glucan (OPG) + an L-1-phosphatidyl-ethanolamine => an E. coli osmoregulated periplasmic glucan with phosphotidylethanolamine substituent + a 1,2-diacyl-sn-glycerol (RXN-15210; location: periplasmic space (sensu Gram-negative Bacteria))
   enzyme: phosphoethanolamine transferase OpgE, encoded by opgE (b0815); evidence: experimental, PMID 24228245
- a damaged DNA pyrimidine + H2O => a 5'-phospho terminated DNA + a [DNA]-nucleotide-3'-phosphate + 4-oxo-2-pentenal + a modified nucleobase (RXN-21250)
   enzyme: bifunctional DNA glycosylase, encoded by nei (b0714); evidence: experimental, PMID 8110759
- enterobacterial common antigen + N-acetyl-α-D-fucosyl-(1→4)-N-acetyl-β-D-mannosaminouronyl-(1→4)-N-acetyl-α-D-glucosaminyl-diphospho-ditrans,octacis-undecaprenol => enterobacterial common antigen + di-trans,octa-cis-undecaprenyl diphosphate (RXN0-7383; location: cytosol)
   enzyme: enterobacterial common antigen polymerase, encoded by wzyE (b3793); evidence: computational, PMID 20418877
- an N6-L-threonylcarbamoyladenine37 in tRNA + ATP => a cyclic N6-L-threonylcarbamoyladenosine 37 in tRNA + ADP + phosphate (RXN0-7115)
   enzyme: tRNA threonylcarbamoyladenosine dehydratase, encoded by tcdA (b2812); evidence: experimental, PMID 23242255
- XMP + ammonia + ATP => GMP + AMP + diphosphate + H+ (EC 6.3.4.1; GMP-SYN-NH3-RXN)
   enzyme: xanthosine-5'-phosphate:ammonia ligase (AMP-forming), encoded by guaA (b2507); inhibited by psicofuranine, diphosphate (competitive), decoyinine, adenosine, 6-diazo-5-oxonorleucine (irreversible); Km ATP 104 µM, ammonia 103 µM, XMP 166 µM, XMP 43 µM; kcat XMP 13.3 /s; evidence: experimental, PMID 17103135, 24434004. Note: Early assays of the enzymatic activity (e.g. [PMID 4613384, 189701, 235520, 18463, 164459, 4560421, 3907701]) were performed with enzyme purified from E. coli B 96, a purine-requiring derivative of E. coli B. A variety of inhibitors of the enzyme were tested in [PMID 164459].
- an [L-cysteine desulfurase]-S-sulfanyl-L-cysteine + an unsulfurated sulfur acceptor <=> an [L-cysteine desulfurase]-L-cysteine + S-sulfanyl-[sulfur-acceptor] (EC 2.8.1.7; RXN-12587)
   enzyme: S-sulfanyl-[cysteine desulfurase]:[acceptor protein cysteine] sulfurtransferase, encoded by iscS (b2530); evidence: experimental, PMID 8663056
- SufE-L-cysteine-Persulfide + SufB-L-cysteine => SufE-L-cysteine + SufB-L-cysteine-Persulfide (RXN0-7443)
   enzyme: sulfur carrier protein SufE, encoded by sufE (b1679); evidence: experimental, PMID 14644425
- (Z)-2-methylureidoacrylate + H2O => (Z)-2-methylaminoacrylate + carbamate + H+ (RXN-12896)
   enzyme: (Z)-2-methylureidoacrylate peracid amidohydrolase, encoded by rutB (b1011)
- a Chi-site containing double stranded DNA with a blunt end + ATP + H2O + a RecA DNA recombination and repair protein => a double stranded DNA with a RecA protein loaded 3' overhang + ADP + phosphate + H+ (RXN-19004)
   enzyme: exodeoxyribonuclease V, encoded by recB (b2820) + recC (b2822) + recD (b2819); evidence: experimental, PMID 2014257
- an [L-cysteine desulfurase]-L-cysteine + L-cysteine => an [L-cysteine desulfurase]-S-sulfanyl-L-cysteine + L-alanine (EC 2.8.1.7; RXN0-308)
   enzyme: L-cysteine:[protein cysteine] sulfurtransferase, encoded by iscS (b2530); cofactors: pyridoxal 5'-phosphate; evidence: experimental, PMID 8663056, 10739946, 10600118
- (2R)-CDP-glycerol + 2 H2O => cytidine + phosphate + sn-glycerol 3-phosphate + 2 H+ (RXN-18241; location: periplasm)
   enzyme: CDP-glycerol hydrolase, encoded by ushA (b0480); Km CDP-choline 2.4 µM, CDP-ethanolamine 1.7 µM, (2R)-CDP-glycerol 2.9 µM; kcat CDP-choline 231 /s, CDP-ethanolamine 261 /s, (2R)-CDP-glycerol 324 /s; evidence: experimental, PMID 18641143
- a 5'-NAD-capped-[RNA] + H2O => a 5'-phospho-adenosine-[RNA] + β-nicotinamide D-ribonucleotide + 2 H+ (RXN0-7346)
   enzyme: RNA decapping hydrolase, encoded by nudC (b3996); cofactors: Zn2+; evidence: experimental, PMID 25533955, 27428510, 27561816, 27645507, 34074215. Note: NudC is also able to hydrolyze dephospho-CoA-capped RNA [PMID 34074215].
- D-alanine + pyridoxal 5'-phosphate <=> pyruvate + pyridoxamine 5'-phosphate (RXN0-5240)
   enzyme: D-alanine transaminase, encoded by glyA (b2551); Km D-alanine 30000 µM; evidence: experimental, PMID 8226831, 3069126, 10858298, 1517215. Note: The Kd for D-alanine and L-alanine is 30 and 10 mM, respectively [PMID 3069126].
- an N-terminal L-cysteinyl-[YedK-protein] + a single stranded DNA with ring-opened apurinic/apyrimidinic site => a single stranded DNA-YedK thiazolidine linkage + H2O (RXN-21016)
   enzyme: genome maintenance protein, encoded by yedK (b1931); evidence: experimental, PMID 30554877, 31235915. Note: The reaction is irreversible
- an L-1-phosphatidyl-ethanolamine + glycerol => an L-1-phosphatidyl-glycerol + ethanolamine (RXN0-7272)
   enzyme: phosphatidylglycerol synthase, encoded by clsB (b0789); evidence: experimental, PMID 27760827
- 3-phospho-hydroxypyruvate + H2O => hydroxypyruvate + phosphate (RXN0-6562)
   enzyme: 3-phosphohydroxypyruvate phosphatase, encoded by nudL (b1813); evidence: experimental, PMID 21119630
- L-glycero-L-galacto-octuluronate-1-phosphate <=> glycerone phosphate + aldehydo-L-arabinuronate (RXN-21532)
   enzyme: L-glycero-L-galacto-octuluronate-1-phosphate aldolase, encoded by ydjI (b1773); Km L-glycero-L-galacto-octuluronate-1-phosphate 410 µM; kcat D-xylose 5-phosphate 1.6 /s, L-iduronate 1.8 /s, (S)-lactaldehyde 2.2 /s, D-xyluronate 2.3 /s, (R)-lactaldehyde 4.8 /s, L-glycero-L-galacto-octuluronate-1-phosphate 0.86 /s, aldehydo-L-arabinuronate 3 /s; evidence: experimental, PMID 31322866
- a lipopolysaccharide + dTDP-β-L-rhamnose => a rhamnosyl lipopolysaccharide + dTDP (RXN0-5129)
   enzyme: lipopolysaccharide core rhamnosyl transferase, encoded by waaS (b3629)
- (2E)-2-hydroxypenta-2,4-dienoate <=> 2-oxopent-4-enoate (RXN-19492)
   enzyme: tautomerase, encoded by pptA (b1461); inhibited by benzoate (competitive), 2-[4-(2-hydroxyethyl)piperazin-1-yl]ethanesulfonate (competitive), (E)-2-fluoro-p-hydroxycinnamate (competitive); Km 4-hydroxyphenylpyruvate 180 µM, enol-phenylpyruvate 205 µM, (2E)-2-hydroxypenta-2,4-dienoate 220 µM; kcat 4-hydroxyphenylpyruvate 2.2 /s, enol-phenylpyruvate 25 /s, (2E)-2-hydroxypenta-2,4-dienoate 70 /s; evidence: experimental, PMID 12356301
- Cr6+ + 2 NAD(P)H + oxygen => Cr3+ + 2 NAD(P)+ + superoxide + 2 H+ (RXN0-3381)
   enzyme: chromate reductase, encoded by yieF (b3713); cofactors: FMN; Km Cr6+ 200 µM; kcat Cr6+ 5.8 /s; evidence: experimental, PMID 14766567, 22558308
- coproporphyrinogen III + 3 hydrogen peroxide => coproporphyrin III + 6 H2O (RXN0-7325)
   enzyme: porphyrinogen peroxidase, encoded by yfeX (b2431); cofactors: heme; evidence: experimental, PMID 22068980
- bromoacetate + glutathione => H+ + glutathione-S-acetate + bromide (RXN0-6549)
   enzyme: bromoacetate dehalogenase, encoded by gstB (b0838); Km bromoacetate 5000 µM; kcat bromoacetate 21 /s; evidence: experimental, PMID 20921376, 25517993. Note: The assay by [PMID 20921376] measured production of bromide.
- 2,3-dihydroxybenzoate + oxygen => 2 H+ + 2-carboxymuconate (RXN0-2943; location: periplasmic space (sensu Gram-negative Bacteria))
   enzyme: 2,3-dihydroxybenzoate:oxygen oxidoreductase, encoded by cueO (b0123); Km 2,3-dihydroxybenzoate 290 µM; evidence: experimental, PMID 15317788, 11466290
- an electron-transfer-related quinone + betaine aldehyde hydrate [in] => an electron-transfer-related quinol + H+ [in] + glycine betaine [in] (RXN0-7231; location: inner membrane (sensu Gram-negative Bacteria))
   enzyme: betaine aldehyde dehydrogenase, encoded by betA (b0311); evidence: curator inference, PMID 3512525. Note: This reaction models a quinol-mediated reaction based on the enzyme's membrane association and FAD binding.
- an electron-transfer-related quinone + (S)-2-hydroxybutanoate [in] => an electron-transfer-related quinol + 2-oxobutanoate [in] (RXN0-7227; location: inner membrane (sensu Gram-negative Bacteria))
   enzyme: (S)-2-hydroxybutanoate dehydrogenase, encoded by lldD (b3605); Km (S)-2-hydroxybutanoate 770 µM; evidence: experimental, PMID 18473
- 3-hydroxy-5-phosphonooxypentane-2,4-dione + H2O <=> 3,4,4-trihydroxy-5-phosphonooxypentan-2-one (RXN0-6720)
   enzyme: Autoinducer-2 degrading protein, encoded by lsrG (b1518); evidence: experimental, PMID 21454635
- O-phospho-L-tyrosine + H2O => L-tyrosine + phosphate (RXN-14534; location: periplasmic space (sensu Gram-negative Bacteria))
   enzyme: O-phospho-L-tyrosine phosphatase, encoded by aphA (b4055); evidence: experimental, PMID 9011040
- α-Kdo-(2->4)-α-Kdo-(2->6)-lipid IVA + ADP-L-glycero-β-D-manno-heptose => H+ + heptosyl-Kdo2-lipid IVA + ADP (RXN0-5057)
   enzyme: ADP-heptose:Kdo2-lipid IVA-heptosyltransferase, encoded by waaC (b3621); Km ADP-mannose 1500 µM, α-Kdo-(2->4)-α-Kdo-(2->6)-lipid IVA 4.5 µM; evidence: experimental, PMID 9446588, 11054112, 8943265. Note: The enzyme activity was characterized using the commercially available substrate ADP-mannose in place of ADP-L-glycero-D-manno-heptose. Addition of detergent (Triton X-100) is required for activity [PMID 9446588]. The physiological substrate was purified and characterized as ADP-L-glycero-β-D-manno-heptopyranose [PMID 11717579].
- L-serine + NADP+ => 2-aminomalonate semialdehyde + NADPH + H+ (EC 1.1.1.276; RXN0-2201)
   enzyme: 3-hydroxy acid dehydrogenase, encoded by ydfG (b1539); Km (R)-3-hydroxy-isobutanoate 61000 µM, D-serine 69000 µM, L-allo-threonine 29000 µM, D-threonine 60000 µM, NADP+ 540 µM, L-serine 40000 µM; kcat (R)-3-hydroxy-isobutanoate 3.78 /s, (S)-3-hydroxy-isobutanoate 4.03 /s, D-serine 3.5 /s, L-allo-threonine 5.76 /s, D-threonine 6.55 /s, L-serine 4.2 /s; evidence: experimental, PMID 12535615. Note: D-threonine and L-allo-threonine are the best substrates. The high Km for NADP+ indicates that the enzyme acts in the reductive direction in vivo [PMID 12535615].
- a 5,10-methenyltetrahydrofolate + H2O => a (6S)-5-formyltetrahydrofolate + H+ (RXN-6321)
   enzyme: 5,10-methenyltetrahydrofolate hydrolase, encoded by glyA (b2551); cofactors: pyridoxal 5'-phosphate; kcat a 5,10-methenyltetrahydrofolate 0.216667 /s; evidence: experimental, PMID 2201683, 10858298
- a double stranded DNA + n H2O => n+1 5'-phosphooligonucleotide (RXN0-7100)
   enzyme: recombination-promoting nuclease, encoded by rpnA (b3411); cofactors: Mg2+; activated by Ca2+; evidence: experimental, PMID 28096446
   enzyme: DNA endonuclease, encoded by ralR (b1348); cofactors: Mg2+, Ca2+; evidence: experimental, PMID 24748661
- a tRNA 2-thiouridine34 + a 5,10-methylene-tetrahydrofolate + ammonium + GTP + H2O => a tRNA containing 5-aminomethyl-2-thiouridine + a 7,8-dihydrofolate + GDP + phosphate (RXN0-7083)
   enzyme: 5-aminomethyluridine-tRNA synthase, encoded by mnmG (b3741) + mnmE (b3706); cofactors: FAD; Km a tRNA 2-thiouridine34 0.6 µM; kcat a tRNA 2-thiouridine34 0.012 /s; evidence: experimental, PMID 19767610, 24293650
- a 5'-FAD-capped-[RNA] + H2O => a 5'-phospho-ribonucleoside-[RNA] + FAD + H+ (RXN-24047)
   enzyme: 5'-FAD-capped RNA FAD-hydrolase, encoded by rnm (b1266); evidence: experimental, PMID 35904778
- prephenate + a cytosine2501 in 23S rRNA + an oxidized electron acceptor + H+ => 2-oxo-3-phenylpropanoate + a 5-hydroxycytosine2501 in 23S rRNA + CO2 + a reduced electron acceptor (RXN-21990)
   enzyme: 23S rRNA 5-hydroxycytidine C2501 synthase, encoded by rlhA (b1435); evidence: experimental, PMID 29069499. Note: This is a hypothetical reaction proposed based on the observation that 1. The gene product is responsible for the 5-hydroxylation of cytidine 2501 in 23S rRNA, and 2. prephenate is necessary for the hydroxylation. It is based on the activity of the cmoA gene, but has not been verified. The nature of the electron donor has not been discussed [PMID 29069499].
- ATP + a 5'-triphospho-ribonucleotide-[mRNA] + H+ => a 5'-Ap4-capped-[RNA] + diphosphate (RXN0-7397)
   enzyme: Ap4 cap addition, encoded by lysU (b4129); cofactors: L-lysine, Mg2+; evidence: experimental, PMID 31178354
- 2 β-maltose <=> D-glucopyranose + maltotriose (RXN0-7347)
   enzyme: amylomaltase, encoded by malQ (b3416); inhibited by acarbose, D-glucopyranose; evidence: experimental, PMID 26139606, 19028900
- m7GTP + H2O => N7-methylguanosine 5'-phosphate + diphosphate + H+ (RXN0-7079)
   enzyme: m7GTP pyrophosphatase, encoded by yceF (b1087); inhibited by ATP, GTP, UTP; Km m7GTP 32.8 µM; kcat m7GTP 1.2 /s; evidence: experimental, PMID 24210219
- ferric enterobactin complex + H2O => ferric (2,3-dihydroxybenzoylserine)3 + H+ (EC 3.1.1; RXN0-6938)
   enzyme: ferric enterobactin esterase, encoded by fes (b0585); evidence: experimental, PMID 1534808, 4330269, 4565531, 150859, 8148617. Note: The products of the reaction include the 2,3-dihydroxybenzoylserine (DHBS) monomer, linear dimer (DHBS)2, and linear trimer (DHBS)3 of 2,3-dihydroxybenzoylserine subunits [PMID 8148617].
- a protein aggregate + ATP + H2O => an unfolded protein + ADP + phosphate + H+ (RXN185E-10)
   enzyme: protein disaggregase, encoded by clpB (b2592); evidence: experimental, PMID 10497158, 10570141, 10601016, 15550247
- γ-glutamyl-p-nitroanilide + glycyl-glycine => 4-nitroaniline + γ-L-glutamyl-glycylglycine (RXN-18093; location: periplasm)
   enzyme: γ-glutamyltranspeptidase, encoded by ggt (b3447); Km γ-glutamyl-p-nitroanilide 35 µM, glycyl-glycine 590000 µM; evidence: experimental, PMID 2877974
- melibionate + H2O => α-D-galactose + D-gluconate (RXN-17754)
   enzyme: α-galactosidase, encoded by melA (b4119); evidence: curator inference
- 1,N6-ethenoadenine in DNA + 2-oxoglutarate + oxygen + H2O => an adenine in DNA + glyoxal + succinate + CO2 (RXN0-7275)
   enzyme: 1,N6-ethenoadenine repair, encoded by alkB (b2212); evidence: experimental, PMID 16200073. Note: dT-(1,N6-etheno-dA)-dT: Km 60μM; kcat 0.13 min^-1 [PMID 19706517]
- 5-nitro benzisoxazole => 4-nitro 2-cyanophenol (RXN0-7143)
   enzyme: Kemp eliminase, encoded by pdxI (b1406); activated by NAD+; Km 5-nitro benzisoxazole 270 µM; kcat 5-nitro benzisoxazole 0.114 /s; evidence: experimental, PMID 21332126
- a tRNA uridine34 + GTP + a 5,10-methylene-tetrahydrofolate + glycine + H2O + an oxidized electron acceptor => a tRNA containing 5-carboxymethylaminomethyluridine + GDP + phosphate + a 7,8-dihydrofolate + H+ + a reduced electron acceptor (RXN0-7068)
   enzyme: 5-carboxymethylaminomethyluridine-tRNA synthase, encoded by mnmG (b3741) + mnmE (b3706); cofactors: FAD; evidence: experimental, PMID 19767610
- a 1-lyso-2-acyl-sn-glycero-3-phosphoethanolamine + glycerophosphoglycerol => sn-glycero-3-phosphoethanolamine + a lysophosphatidylglycerol (RXN0-7122)
   enzyme: glycerophosphoglycerol acyltransferase, encoded by pldB (b3825); evidence: experimental, PMID 6386795, 3908447, 1649829
- β-maltose + maltohexaose => maltoheptaose + D-glucopyranose (MALTODEG-RXN)
   enzyme: amylomaltase, encoded by malQ (b3416); inhibited by D-glucopyranose
- 5-amino-6-(5-phospho-D-ribosylamino)uracil + H2O => 5,6-diaminouracil + D-ribofuranose 5-phosphate (RXN-19407)
   enzyme: 5-amino-6-(D-ribitylamino)uracil glycosidase, encoded by ybiA (b0798); Km 2,5-diamino-6-(5-phospho-D-ribosylamino)pyrimidin-4(3H)-one 4040 µM, 5-amino-6-(5-phospho-D-ribosylamino)uracil 5840 µM; kcat 2,5-diamino-6-(5-phospho-D-ribosylamino)pyrimidin-4(3H)-one 0.006 /s, 5-amino-6-(5-phospho-D-ribosylamino)uracil 0.8 /s; evidence: experimental, PMID 25431972
- glutathione + thiosulfate => S-sulfanylglutathione + sulfite + H+ (RXN-19033)
   enzyme: thiosulfate—thiol sulfurtransferase, encoded by pspE (b1308); Km thiosulfate 7800 µM, glutathione 28900 µM; kcat thiosulfate 0.02 /s, glutathione 0.04 /s; evidence: experimental, PMID 37237993
- L-allo-threonine + NADP+ => L-2-amino-3-oxobutanoate + NADPH + H+ (RXN-16000)
   enzyme: L-allo-threonine dehydrogenase, encoded by ydfG (b1539); Km L-allo-threonine 29000 µM; kcat L-allo-threonine 5.76 /s; evidence: experimental, PMID 12535615. Note: D-threonine and L-allo-threonine are the best substrates. The high Km for NADP+ indicates that the enzyme acts in the reductive direction in vivo [PMID 12535615].
- 2-hydroxyethyldisulfide + 2 glutathione => 2 2-mercaptoethanol + glutathione disulfide (RXN0-6256)
   enzyme: 2-hydroxyethyldisulfide reductase, encoded by yghU (b2989); evidence: experimental, PMID 21222452
   enzyme: 2-hydroxyethyldisulfide reductase, encoded by yfcG (b2302); Km glutathione 1600 µM; kcat glutathione 29 /s; evidence: experimental, PMID 19537707
- an [L-cysteine desulfurase]-S-sulfanyl-L-cysteine + a ThiI sulfur-carrier protein <=> an [L-cysteine desulfurase]-L-cysteine + an S-sulfanyl-[ThiI sulfur-carrier protein] (RXN-14382)
   enzyme: cysteine :[Thil sulfur-protein cysteine] sulfurtransferase, encoded by iscS (b2530); evidence: experimental, PMID 10781607
- 4 Cu2+ + oxygen + 4 NADH => 4 Cu+ + 2 H2O + 4 NAD+ (RXN0-7363)
   enzyme: cupric reductase, encoded by rclA (b0304); Km Cu2+ 540 µM; evidence: experimental, PMID 31988242, 32994322. Note: Cupric reductase activity of RclA is maintained under anaerobic conditions [PMID 32994322].
- D-gluconate + NAD+ <=> 5-dehydro-D-gluconate + NADH + H+ (RXN0-7101)
   enzyme: D-gluconate 5-dehydrogenase, encoded by kduD (b2842); Km 5-dehydro-D-gluconate 184500 µM, NAD+ 285 µM, D-gluconate 544000 µM; kcat 5-dehydro-D-gluconate 0.511667 /s, NAD+ 0.21 /s, D-gluconate 0.971667 /s; evidence: experimental, PMID 24509771
   enzyme: 5-keto-D-gluconate 5-reductase, encoded by idnO (b4266); Km 5-dehydro-D-gluconate 500 µM, D-gluconate 2000 µM; evidence: experimental, PMID 9658018
- H+ + isoguanine + H2O => xanthine + ammonium (RXN0-6708)
   enzyme: isoguanine deaminase, encoded by codA (b0337); Km isoguanine 72 µM; kcat isoguanine 49 /s; evidence: experimental, PMID 21604715. Note: The enzyme was purified from E. coli BL21(DE3), a B (not K-12) strain [PMID 21604715]. The protein sequences are identical.
- L-ornithine + ATP => 3-aminopiperidine-2-one + AMP + diphosphate + H+ (RXN-23921)
   enzyme: L-ornithine cyclase, encoded by lysU (b4129); evidence: experimental, PMID 10387054. Note: LysU possesses an efficient pre-transfer editing mechanism that prevents misacylation of tRNALys with L-ornithine. Following adenylation of L-ornithine by the enzyme, the adenylate form is cyclized to 3-aminopiperidine-2-one with release of AMP [PMID 10387054].
- H+ + pyruvate + acetaldehyde => acetoin + CO2 (RXN0-2022)
   enzyme: acetoin synthesis, encoded by poxB (b0871); cofactors: FAD; evidence: experimental, PMID 8424670. Note: FAD appears to play a structural role with respect to this activity. This acetoin-producing activity is not stimulated by amphiphilic activators of the oxidative acetate-producing activity [PMID 8424670].
- L-homocysteine + ATP => L-homocysteine thiolactone + AMP + diphosphate (RXN-23924)
   enzyme: L-homocysteine cyclase, encoded by ileS (b0026); evidence: experimental, PMID 7024910. Note: IleRS possesses an efficient pre-transfer editing mechanism that prevents misacylation of tRNAIle with L-homocysteine. Following adenylation of L-homocysteine by the enzyme, the adenylate form is cyclized to L-homocysteine thiolactone with release of AMP [PMID 7024910].
   enzyme: L-homocysteine cyclase, encoded by valS (b4258); evidence: experimental, PMID 7024910. Note: ValS possesses an efficient pre-transfer editing mechanism that prevents misacylation of tRNAVal with L-homocysteine. Following adenylation of L-homocysteine by the enzyme, the adenylate form is cyclized to L-homocysteine thiolactone with release of AMP [PMID 7024910].
   enzyme: L-homocysteine cyclase, encoded by lysU (b4129); evidence: experimental, PMID 9287150. Note: LysU possesses an efficient pre-transfer editing mechanism that prevents misacylation of tRNALys with L-homocysteine. Following adenylation of L-homocysteine by the enzyme, the adenylate form is cyclized to L-homocysteine thiolactone with release of AMP [PMID 9287150].
   enzyme: L-homocysteine cyclase, encoded by metG (b2114); evidence: experimental, PMID 7024910. Note: MetRS can reject misactivated homocysteine by tRNA-independent pre-transfer editing [PMID 427110, 7024910, 2191291, 8422964, 8454625, 8265588, 8679580]. The homocysteine-AMP intermediate is destroyed in an intramolecular cyclization reaction in which the thiolate side chain of homocysteine displaces the AMP group, forming homocysteine-thiolactone [PMID 7024910]
- L-homoserine + ATP => L-homoserine lactone + AMP + diphosphate (RXN-23927)
   enzyme: L-homoserine cyclase, encoded by lysU (b4129); evidence: experimental, PMID 9287150. Note: LysU possesses an efficient pre-transfer editing mechanism that prevents misacylation of tRNALys with L-homoserine. Following adenylation of L-homoserine by the enzyme, the adenylate form is cyclized to L-homoserine lactone with release of AMP [PMID 9287150].
- UDP-N-acetylmuramoyl-L-alanyl-γ-D-glutamyl-meso-2,6-diaminopimeloyl-D-alanine + H2O => D-alanine + UDP-N-acetyl-α-D-muramoyl-L-alanyl-γ-D-glutamyl-meso-2,6-diaminopimelate (RXN0-2061)
   enzyme: L,D-carboxypeptidase, encoded by ldcA (b1192); inhibited by nocardicin A (competitive); Km UDP-N-acetylmuramoyl-L-alanyl-γ-D-glutamyl-meso-2,6-diaminopimeloyl-D-alanine 150 µM; evidence: experimental, PMID 10428950, 1729236, 8112463
- 6-hydroxyaminopurine + a reduced electron acceptor => adenine + H2O + an oxidized electron acceptor (RXN0-7398)
   enzyme: 6-N-hydroxylaminopurine resistance protein, encoded by ycbX (b0947); cofactors: MoO2-molybdopterin cofactor; evidence: experimental, PMID 35640667
   enzyme: 6-hydroxyaminopurine reductase, encoded by yiiM (b3910); cofactors: MoO2-molybdopterin cofactor; Km benzamidoxime 410 µM, 6-hydroxyaminopurine 520 µM; evidence: experimental, PMID 34921810. Note: The physiological electron donor is not yet known; assays were conducted with methyl viologen radical cation as an artificial electron donor [PMID 34921810].
- 2 tRNA uridine34 + oxygen => 2 5-hydroxyuridine34 in tRNA (RXN0-7349)
   enzyme: tRNA U34 hydroxylase, encoded by trhO (b1055); evidence: curator inference, experimental, PMID 31253794. Note: It was not determined whether TrhO is a mono- or dioxygenase [PMID 31253794]; for simplicity, a dioxygenase reaction was used.
- ppGpp + 2 H2O => pGp + 2 phosphate + 2 H+ (RXN0-7291)
   enzyme: ppGpp phosphohydrolase, encoded by nudG (b1759)
- heme b + hydrogen peroxide => heme d (RXN-8073)
   enzyme: heme d synthase, encoded by katE (b1732); evidence: experimental, PMID 8399141
- 2-oxoglutarate dehydrogenase E2 subunit + lipoyl-ACP <=> lipoyl-[2-oxoglutarate dehydrogenase E2 sbunit] + a holo-[acyl-carrier protein] (RXN0-1137)
   enzyme: lipoyl-protein ligase, encoded by lipB (b0630); evidence: experimental, PMID 9218413
- pyruvate dehydrogenase E2 subunit + lipoyl-ACP <=> lipoyl-[pyruvate dehydrogenase E2 sbunit] + a holo-[acyl-carrier protein] (RXN0-1130)
   enzyme: lipoyl-protein ligase, encoded by lipB (b0630); Km lipoyl-ACP 1 µM; evidence: experimental, PMID 9218413, 12591875
- pyruvate formate-lyase <=> pyruvate formate-lyase (inactive) (PFLDEACTIV-RXN)
   enzyme: pyruvate formate-lyase deactivase, encoded by adhE (b1241); cofactors: Fe2+; inhibited by desulfo-CoA (competitive), NADH (competitive), pyruvate, NAD+ (competitive). Note: This activity was reported to catalyze radical quenching in the active form of pyruvate formate-lyase, thereby converting it back into the inactive form [PMID 2015910, 1325457]. Deactivation was coupled to NAD+ reduction and required an intact coenzyme A sulfhydryl group [PMID 1325457]. However, [PMID 17280641] were unable to reproduce this deactivase activity.
- pre-crRNA => crRNA (RXN0-5435)
   enzyme: CRISPR RNA processing, encoded by casE (b2756) + casD (b2757) + casC (b2758) + casB (b2759) + casA (b2760); evidence: experimental, PMID 18703739
